GSP2 (SGD:S000005711)
Organism: Saccharomyces cerevisiae S288C
Type: Gene Ontology causal activity model

Annotated activities:
- GSP2 has GTPase activity [sequence alignment: PMID 8455603]
- GSP2 acts in protein import into nucleus [sequence alignment: PMID 8455603]
- GSP2 acts in nucleus organization [genetic interaction: PMID 8455603]
- GSP2 acts in poly(A)+ mRNA export from nucleus [sequence alignment: PMID 8455603]
Other statements:
- GSP2 (located in cytoplasm) [sequence alignment: PMID 8455603]
- GSP2 (located in nucleus) [sequence alignment: PMID 8455603]